CEBPZ (CCAAT/enhancer binding protein (C/EBP), zeta)
Signalling relations curated in SPIKE. Organism: Homo sapiens.

Interacts with: TP73 [PMID 12534345]; TP53 (IP) [PMID 12534345, 16713569]